microRNA 23c
KEGG ortholog K17395
Symbol: MIR23C

[Pathways]
  MicroRNAs in cancer (map05206)

[Functional classification]
  KEGG Orthology (KO) > Brite Hierarchies > RNA family > Non-coding RNAs
  Non-coding RNAs > Small non-coding RNA > Micro RNA

[Genes in model organisms]
  Homo sapiens (human): MIR23C
